ITGAM (integrin, alpha M (complement component 3 receptor 3 subunit))
Signalling relations curated in SPIKE. Organism: Homo sapiens.

Member of: Mac-R1 (complex)
Upstream: DDIT3 activates (+) ITGAM by transcription regulation [Namba 2009, PMID 19359519]
Upstream: SPI1 activates (+) ITGAM by transcription regulation [Rosmarin 2005, PMID 15676205]
Upstream: SPI1 regulates (effect not stated) ITGAM by transcription regulation [Pahl 1993, PMID 8095266]
Interacts with: LTBR [PMID 14681455]; CLEC4M (IP) [PMID 16246332]